Pathway figure: Immunoregulatory role of anchored cAMP signaling in T cells
Paper: Creating Order from Chaos: Cellular Regulation by Kinase Anchoring. John D. Scott, et al. Annu Rev Pharmacol Toxicol. ;53:187-210. PMC3540170, F4
Automatic matches of the figure's words to Homo sapiens gene names (unchecked): FOXP3, TLR4, CD14, CD4, LCK
Automatic matches of the figure's words to Mus musculus gene names (unchecked): Foxp3, Cd14, Cd4, ac, Lck

Caption: The immunoregulatory role of anchored cAMP signaling in T cells. (a) Tumor-infiltrating lymphocytes are inhibited by peripherally induced Tregs (orange cells) exposed to chronic antigenic stimulation. Persistent infections, such as HIV, lead to chronic inflammation and immunosuppression, both of which involve production of PGE2 and other inflammatory mediators. (b) Generation of peripherally induced or adaptive Tregs. These cells express COX-2, produce PGE2, and stimulate FOXP3 expression. In contrast, naturally occurring Tregs can transfer cAMP to responder T cells through gap junctions. Pericellular accumulation of adenosine also elicits immunosuppressive responses through a pathway whereby CD39 and CD73 ectoenzymes metabolize ATP to generate adenosine. T cell inhibition and PGE2-responsive induction of FOXP3 can occur as a result of the secretion of PGE2 by LPS-activated monocytes. (c) cAMP inhibits TCR-mediated immunoregulatory functions at membranes. This occurs in lipid rafts through a receptor–G protein–AC–cAMP–PKA type I–Csk pathway that acts on the Src family tyrosine kinase Lck. (d) Ezrin links transmembrane receptors such as CD43 to the actin cytoskeleton via its N-terminal FERM domain and to F-actin via its C terminus. Ezrin functions as an AKAP, bringing type I PKA in proximity to its substrate Csk via a supramolecular signaling complex consisting of PKA, ezrin, EBP50, Cbp/PAG, and Csk. Abbreviations: AC, adenylyl cyclase; AKAP, A-kinase anchoring protein; cAMP, cyclic adenosine monophosphate; COX-2, cyclooxygenase 2; Csk, C-terminal Src kinase; EPB50, ERM binding protein 50; EP-R, receptor for E series of prostaglandins; FERM, band 4.1 protein and ezrin, radixin, and moesin (ERM) protein domain; Lck, lymphocyte-specific protein tyrosine kinase; LPS, lipopolysaccharide; PAG, phosphoprotein associated with glycosphingolipid-enriched microdomains; PGE2, prostaglandin E2; PKA, protein kinase A; TCR, T cell receptor; Treg, regulatory T cell.
